Diatrizoate Meglumine
Homo sapiens, Comparative Toxicogenomics Database, MeSH D003974

Diatrizoate Meglumine results in increased expression of protein:
- BAX, BCL2 (PMID 17173243)

Diatrizoate Meglumine results in increased activity of protein:
- CASP3 (PMID 17173243)

Effects on cell and tissue processes:
- Amlodipine inhibits the reaction [Diatrizoate Meglumine results in increased apoptotic process], in Kidney, Cell Line (PMID 18007075)
- Diatrizoate Meglumine results in increased apoptotic process, in Kidney, Cell Line (PMID 18007075)
